ADRB3 mutation
KEGG variant 155v1, Homo sapiens
Type: Loss of function
Gene: ADRB3  adrenoceptor beta 3

Variations
  mutations; OmimVar: 109691

Networks
  Thermogenesis (nt06529)

Diseases
  Genetic obesity (H02106)

References
  Haji E et al. Functional Characterization of the Obesity-Linked Variant of the beta(3)-Adrenergic Receptor. Int J Mol Sci 22:ijms22115721 (2021) PMID:34072007
